Caption: Hypothetical model of Cdx gene regulation in normal and malignant hematopoiesis. (A) Normal hematopoiesis, based on results from studies in embryogenesis, the canonical Wnt pathway regulates the expression of CDX4 by the Lef1/Tcf complex in hematopoiesis. The FGF-MAPK pathway is not constitutively active in stem and progenitors cells. (B) Malignant hematopoiesis, either deregulation of the WNT pathway or FGF signaling induces aberrant CDX2 expression in human leukemia.
Paper: Beyond Hox: the role of ParaHox genes in normal and malignant hematopoiesis. Vijay P. S. Rawat, et al. Blood. 2012 Jul 19;120(3):519-527. PMC3448567, F3
Pathway figure: Cdx gene regulation in normal and malignant hematopoiesis
